Pathway: LPS lipid A biosynthesis
Organism: Campylobacter jejuni subsp. jejuni serotype O:6 (strain 81116 / NCTC 11828)

Class: Bacterial outer membrane biogenesis

Member: Bifunctional protein GlmU, gene glmU (C8J_0768), UniProt A8FLN0, EC 2.7.7.23, 2.3.1.157
  alpha-D-glucosamine 1-phosphate + acetyl-CoA = N-acetyl-alpha-D-glucosamine 1-phosphate + CoA + H(+) [RHEA:13725]
  N-acetyl-alpha-D-glucosamine 1-phosphate + UTP + H(+) = UDP-N-acetyl-alpha-D-glucosamine + diphosphate [RHEA:13509]
  Cofactors: Mg(2+)
  Location: Cytoplasm
  Evidence for the pathway: by sequence model
Member: Lipid-A-disaccharide synthase, gene lpxB (C8J_0264), UniProt A8FK76, EC 2.4.1.182
  a lipid X + a UDP-2-N,3-O-bis[(3R)-3-hydroxyacyl]-alpha-D-glucosamine = a lipid A disaccharide + UDP + H(+) [RHEA:67828]
  Function: Condensation of UDP-2,3-diacylglucosamine and 2,3-diacylglucosamine-1-phosphate to form lipid A disaccharide, a precursor of lipid A, a phosphorylated glycolipid that anchors the lipopolysaccharide to the outer membrane of the cell.
  Evidence for the pathway: by sequence model
